Altered, Nitric Oxide Levels leads to Increase, Endothelial Dysfunction
Key event relationship 2789, AOP-Wiki
Upstream event: Altered, Nitric Oxide Levels
Downstream event: Increase, Endothelial Dysfunction

Taxa (evidence): human (low), rat (moderate), rabbit (low)
Life stages: Adult (low), Not Otherwise Specified (moderate)
Sex: Male (moderate), Female (low), Unspecific (low)

Part of:
- Deposition of energy leads to abnormal vascular remodeling (AOP 470)

Description:
Altered nitric oxide (NO) levels can lead to endothelial dysfunction (Soloviev & Kizub, 2019). In a functional endothelium, NO is bioavailable and is involved in preventing inflammation, proliferation and thrombosis (Deanfield, Halcox & Rabelink, 2007; Kruger-Genge et al., 2019). An increase in reactive oxygen species (ROS) along with increased NO can drive cellular senescence in endothelial cells (ECs) and catalyze endothelial dysfunction (Nagane et al., 2021; Wang, Boerma & Zhou, 2016). Another driver of endothelial dysfunction is reduced vasomotion. In a functional state, the endothelium requires a balance of vasoconstrictors and vasodilators (like NO); an interruption of this balance can lead to dysfunction (Deanfield, Halcox & Rabelink, 2007; Marti et al., 2012; Nagane et al., 2021; Schulz, Gori & Münzel, 2011; Soloviev & Kizub, 2019). Decreased NO due to direct reactions with ROS or uncoupling of NOS enzymes will lead to a reduced ability of smooth muscle cells (SMCs) to relax (Soloviev & Kizub, 2019).

Evidence collection:
The strategy for collating the evidence on radiation stressors to support the relationship is described in Kozbenko et al 2022. Briefly, a scoping review methodology was used to prioritize studies based on a population, exposure, outcome, endpoint statement.

Weight of evidence:
Overall weight of evidence: Moderate

Biological plausibility:
The biological plausibility surrounding the connection between altered NO levels leading to endothelial dysfunction is well-supported by literature. NO is synthesized from L-arginine and oxygen with the aid of enzymes and cofactors (Nagane et al., 2021). NO regulates ECs by binding to soluble guanylyl cyclase (sGC) to create cGMP and activate protein kinase G (PKG), leading to activation of Ca2+-dependent vasodilation and smooth muscle relaxation (Nagane et al., 2021; Soloviev & Kizub 2019). NOS isoforms, such as inducible NO synthase (iNOS) and endothelial NO synthase (eNOS) that synthesize NO are indirect measures of NO. Lower NO reduces the ability of SMCs relaxation and dilates the blood vessel leading to an inability to control vasodilation, a component of endothelial dysfunction (Soloviev & Kizub 2019).
Increased expression of NOS enzymes can result in reduced NO levels in the case of insufficient L-arginine substrate or BH4 cofactor leading to ROS production instead of NO (Zhang et al., 2009). ROS can decrease NO bioavailability by uncoupling/downregulating eNOS or converting NO to peroxynitrite (Mitchel et al 2019; Schulz, Gori & Münzel, 2011; Soloviev & Kizub 2019; Wang, Boerma & Zhou, 2016). A further decrease in NO occurs as peroxynitrite oxidizes BH4 to BH2 and induces eNOS to produce ROS, continuing the uncoupling of more NOS enzymes (Hong et al., 2013; Soloviev & Kizub, 2019; Zhang et al., 2009). A reduction in NO bioavailability due to ROS is an important mediator of endothelial dysfunction (Schulz, Gori & Münzel, 2011).
Another component of endothelial dysfunction influenced by NO levels is cellular senescence (Nagane et al., 2021). iNOS expression increases following an increase in oxidative stress (Nathan & Xie, 1994). In the presence of oxidative stress, NO is converted to peroxynitrite, which is a reactive nitrogen species (RNS) that can modify proteins and lead to cellular senescence (Hong et al., 2013; Nagane et al., 2021; Soloviev & Kizub, 2019). Although NO can increase at first and cause cell senescence, senescent ECs show downregulation and/or uncoupling of eNOS that contributes to a decrease of NO in the endothelium (Wang, Boerma & Zhou, 2016). These changes in senescent ECs lead to endothelial dysfunction.

Empirical evidence:
The empirical evidence to support this KER was gathered from research that utilized in vivo rat and rabbit models (Soucy et al., 2010; Soucy et al., 2011; Hong et al., 2013; Yan et al., 2020; Zhang et al., 2009), ex vivo rabbit models and in vitro HUVEC models (Hong et al., 2013). Stressors used to alter NO levels and increase endothelial dysfunction include 56Fe ions (Soucy et al., 2011), X-rays (Hong et al., 2013; Yan et al., 2020), gamma rays (Soucy et al., 2010) and altered gravity by hindlimb unweighting (HU) (Zhang et al., 2009). Irradiation dose levels ranged from 0.5 Gy to 16 Gy (Hong et al., 2013; Soucy et al., 2010; Soucy et al., 2011; Yan et al., 2020). Studies used various endpoints to measure NO levels while endothelial function was consistently determined through relaxation response to acetylcholine (ACh). Methods to measure NO included DAF-FM DA fluorescent probe (Soucy et al., 2010; Soucy et al., 2011), Griess reagent NO assay kit (Yan et al., 2020), eNOS dimer to monomer ratio (Yan et al., 2020), and NOS protein and mRNA levels (Hong et al., 2013; Zhang et al., 2009).
Dose Concordance
There is moderate evidence to demonstrate dose concordance between a decrease in nitric oxide and endothelial dysfunction. Iron-56 ion irradiation in rat aorta showed a decrease in both NO levels and endothelial relaxation at 1 Gy. However, endothelial relaxation did not significantly decrease at a lower dose of 0.5 Gy (Soucy et al., 2011). After 5 Gy gamma irradiation, NO production and endothelial relaxation both decreased 0.7-fold in rat aorta (Soucy et al., 2010). Increased NOS levels can cause further NO decreases due to uncoupling and production of more peroxynitrite, which is the result of NO reacting with ROS and can therefore, be used to determine NO levels (Hong et al., 2013; Zhang et al., 2009). In rat mesenteric arteries, NO levels decreased 0.6-fold after 4 Gy X-ray irradiation, while endothelial relaxation decreased 0.1-fold compared to non-irradiated arteries (Yan et al., 2020). X-ray irradiated human umbilical vein endothelial cells (HUVECs) showed significantly increased iNOS and peroxynitrite after 4 Gy, and X-ray irradiated rabbit carotid arteries had decreased relaxation after 8 and 16 Gy (Hong et al., 2013). Hong et al (2013) also showed that endothelial relaxation was lower after 16 Gy than 8 Gy ex vivo.
Altered gravity resulted in an increase of eNOS and increase of iNOS in carotid arteries (Zhang et al., 2009). Increases in eNOS and iNOS corresponded to a decrease in carotid artery relaxation from 64% to 33% at the same level of HU (Zhang et al., 2009). These studies showed increases in NOS isoforms and corresponding decreases in endothelial function, such as increased vasoconstriction and impaired vasodilation following altered gravity.
Time Concordance
Evidence of time concordance between altered NO levels and endothelial dysfunction is limited from the studies cited. HUVECs irradiated with 4 Gy X-rays displayed an increase in nitrotyrosine (peroxynitrite biomarker indicating reduced NO) after 6 hours post-irradiation (Hong et al., 2013). While rabbit carotid arteries in vivo and ex vivo irradiated with 8 or 16 Gy X-rays showed decreased ACh-induced endothelial relaxation only after 20 hours post-irradiation (Hong et al., 2013).
Incidence Concordance
There is limited support in current literature for an incidence concordance relationship between altered NO and endothelial dysfunction. A primary research study that supports this AOP demonstrated an average change to endpoints of altered NO that was greater or equal to that of endothelial dysfunction (Zhang et al., 2009).
Essentiality
Many studies show the essentiality of decreased NO levels in endothelial dysfunction. After stressors like irradiation, xanthine oxidase (XO) can produce cardiac ROS that can react with NO and decrease its concentration or oxidize BH4 and uncouple eNOS. Oxypurinol (Oxp), an inhibitor of XO, has been shown to reverse these effects and reduce ROS levels, restore NO levels, and increase endothelial relaxation following irradiation (Soucy et al., 2010; Soucy et al., 2011). L-nitroarginine (L-NA, general NOS inhibitor) and aminoguanidine (AG, specific iNOS inhibitor) together were able to reduce relaxation of rabbit carotid arteries, suggesting that reduced NO levels are a key cause to endothelial dysfunction (Hong et al., 2013). In addition, L-NA and AG were able to reduce iNOS and nitrotyrosine (peroxynitrite biomarker) levels after irradiation (Hong et al., 2013). Gch1 is an enzyme involved in the synthesis of BH4, a cofactor for eNOS coupling. DAHP, a Gch1 inhibitor, caused the ratio of coupled-to-uncoupled eNOS to decrease and endothelial relaxation to also decrease, showing how coupled eNOS is necessary for endothelial function (Yan et al., 2020). Angiotensin II (AngII) type 1 (AT1) receptor activation can activate NOS. HU rats treated with losartan, an AT1 receptor antagonist, show reduced NOS levels and increased endothelial relaxation (Zhang et al., 2009).

Uncertainties and inconsistencies:
-
Directionality of NO changes cannot be compared between studies due to a variety of experimental conditions like stressor type, dose, dose rate, model and time course of the experiment.
-
Irradiating in vivo rabbit carotid arteries with X-rays showed that endothelial dysfunction was higher after 8 Gy than 16 Gy (Hong et al., 2013). This was inconsistent with the ex vivo model, where endothelial dysfunction was highest after 16 Gy (Hong et al., 2013). Endothelial dysfunction was shown through a relaxation response to ACh.

Known modulating factors:
Modulating factor | Details | Effects on the KER | References
Drug | AG (selective iNOS inhibitor) | AG treatment prevented radiation-induced increase in peroxynitrite and endothelial dysfunction along with L-NA treatment. | Hong et al., 2013
Drug | L-NA (general NOS inhibitor) | L-NA treatment prevented radiation-induced increase in peroxynitrite and endothelial dysfunction | Hong et al., 2013
Drug | DAHP (Gch1 inhibitor to inhibit BH4 synthesis) | DAHP (100 mg/kg/body weight) further decreased eNOS, nitrite concentration and endothelial relaxation after irradiation. | Yan et al., 2020
Drug | Losartan (AT1 receptor antagonist) | Losartan restored the levels eNOS and iNOS expression and improved endothelial relaxation after HU. | Zhang et al., 2009
Drug | Oxp (XO inhibitor) | Oxp increased NO levels and endothelial relaxation. | Soucy et al., 2010, 2011

Quantitative understanding:
The following are a few examples of quantitative understanding of the relationship. All data represented is statistically significant unless otherwise indicated.

Response-response relationship:
Dose/Incidence Concordance
Reference | Experiment Description | Result
Soucy et al., 2011 | In vivo. 3-4 months-old rats were irradiated with 1 Gy 56Fe ions. Endothelial NO levels from male rat aorta were measured with a DAF-FM DA fluorescent probe in response to ACh-induced relaxation. Vascular tension response to ACh was measured in male rat aorta after 0, 0.5 and 1 Gy 56Fe ion irradiation. Doses were given at 0.5 Gy/min. | Iron ion irradiation at 1 Gy produced a decrease of 0.8-fold in NO levels compared to aorta without irradiation. At 10-5 M ACh, aorta without irradiation relaxed by 88%, while aorta with 1 Gy irradiation had significantly lower relaxation of 75%. No significant changes were observed at 0.5 Gy.
Hong et al., 2013 | In vivo, in vitro and ex vivo. HUVECs were irradiated with 4 Gy X-rays (2.7 Gy/min) and amounts of eNOS, iNOS and nitrotyrosine (a biomarker for peroxynitrite) were determined by western blot. Rabbit carotid arteries were irradiated with 8 or 16 Gy X-rays. In vivo arteries were irradiated at 4.1 Gy/min, and ex vivo arteries were irradiated at 3.9 Gy/min. Arteries were contracted with phenylephrine then relaxed with ACh to determine vascular responsiveness, which was measured with a computerized automated isometric transducer system. | In 4 Gy irradiated HUVECs, iNOS was increased 6.6-fold and nitrotyrosine was increased 6.4-fold. eNOS expression did not change. The responsiveness of the ex vivo carotid artery to ACh-induced relaxation was 77.4% without irradiation, 65.7% with 8 Gy and 60.1% with 16 Gy. The in vivo irradiated carotid artery also showed decreased ACh-induced relaxation, but relaxation was lowest after 8 Gy.
Zhang et al., 2009 | In vivo. HU rats were exposed to altered gravity conditions as a stressor. Western blot was used to measure eNOS and iNOS protein in arteries. Endothelial dysfunction was determined by vasodilation. | Following HU, there was a 2-fold increase of eNOS in carotid arteries compared to control. A 4.3- and 3.3-fold increase in iNOS in carotid and cerebral arteries, respectively, was found in HU rats. Vasodilation was reduced by ~30% in the ACh induced relaxation of basilar arteries in HU rats. Vasoconstriction was increased in HU rats by 1.6 and 1.8-fold in the basilar artery in response to KCl (100 mmol/L) and 5-hydroxytryptamine (5-HT), respectively, and 1.2 and 1.3-fold in the carotid artery in response to KCl and phenylephrine (PE) respectively
Soucy et al., 2010 | In vivo. In 4-month-old rats were irradiated with 0 or 5 Gy 137Cs gamma radiation. Altered NO levels and endothelial function were investigated through fluorescent measurements of NO and vascular tension dose responses. | After 5 Gy NO production decreased 0.7-fold. There was a 0.7-fold decrease of relaxation response to ACh after 5 Gy compared to control.
Yan et al., 2020 | In vivo. Rats were irradiated with 4 Gy abdominal X-ray radiation. Nitrite and eNOS levels were measured by NO assay kit and western blot, respectively. Endothelial dysfunction was determined by changes in vasodilation. | After radiation nitrite (NO metabolite and marker) levels and the eNOS ratio decreased 0.6-fold. With increasing ACh concentration the control group dropped to ~7% constriction while the irradiated group remained at ~75% constricted.

Time scale:
Time Concordance
Reference | Experiment Description | Result
Hong et al., 2013 | In vivo and ex vivo. HUVECs were irradiated with 4 Gy X-rays (2.7 Gy/min) and amounts of iNOS and nitrotyrosine (a biomarker for peroxynitrite) were determined by western blot at various times over 6 hours. Rabbit carotid arteries were irradiated with 0, 8 or 16 Gy X-rays and the contraction was measured every 2 minutes for 10 minutes. In vivo arteries were irradiated at 4.1 Gy/min, and ex vivo arteries were irradiated at 3.9 Gy/min. Arteries were contracted with phenylephrine then relaxed with ACh to determine vascular responsiveness, which was measured with a computerized automated isometric transducer system. | After 4 Gy X-ray irradiation, iNOS levels in HUVECs increased consistently over 6 hours, while nitrotyrosine did not change at the 1.5- or 3-hour timepoint, but then increased at 6 hours. 20 hours after irradiation, relaxation with ACh was increased in the irradiated arteries compared to the non-irradiated arteries. This occurred in both the in vivo and ex vivo models.

Feedback loops:
Not Identified

Taxonomic applicability:
The majority of the evidence is derived from in vivo rat models. A limited number of studies were in human and rabbit models. The relationship has been more commonly shown in vivo male animals, specifically in adult male rodents.

References:
Deanfield, J.E., J. P. Halcox and T. J. Rabelink (2007), “Endothelial function and dysfunction: Testing and clinical relevance”, Circulation, Vol. 115/10, Lippincott Williams & Wilkins, Philadelphia, https://doi.org/10.1161/CIRCULATIONAHA.106.652859.
Hong, C. W. et al. (2013), “Involvement of inducible nitric oxide synthase in radiation-induced vascular endothelial damage”, Journal of Radiation Research, Vol. 54/6, Oxford University Press, Oxford, https://doi.org/10.1093/JRR/RRT066.
Krüger-Genge, A. et al. (2019), “Vascular Endothelial Cell Biology: An Update”, International Journal of Molecular Sciences, Vol. 20/18, Multidisciplinary Digital Publishing Institute, Basel, https://doi.org/10.3390/ijms20184411.
Marti, C. N. et al. (2012), “Endothelial dysfunction, arterial stiffness, and heart failure”, Journal of the American College of Cardiology, Vol. 60/16, Elsevier, Amsterdam, https://doi.org/10.1016/J.JACC.2011.11.082.
Mitchell, A. et al. (2019), “Cardiovascular effects of space radiation: implications for future human deep space exploration”, European Journal of Preventive Cardiology, Vol. 26/16, SAGE Publishing, Thousand Oaks, https://doi.org/10.1177/2047487319831497.
Nagane, M. et al. (2021), “DNA damage response in vascular endothelial senescence: Implication for radiation-induced cardiovascular diseases”, Journal of Radiation Research, Vol. 62/4, Oxford University Press, Oxford, https://doi.org/10.1093/JRR/RRAB032.
Nathan, C. and Q. W. Xie (1994), “Regulation of biosynthesis of nitric oxide”, Journal of Biological Chemistry, Vol. 269/19, American Society for Biochemistry and Molecular Biology, Rockville, https://doi.org/10.1016/S0021-9258(17)36703-0 
Schulz, E., T. Gori and T. Münzel (2011), “Oxidative stress and endothelial dysfunction in hypertension”, Hypertension Research, Vol. 34/6, Nature Portfolio, London, https://doi.org/10.1038/hr.2011.39.
Soloviev, A. I. and I.V. Kizub (2019), “Mechanisms of vascular dysfunction evoked by ionizing radiation and possible targets for its pharmacological correction”, Biochemical pharmacology, Vol. 159, Elsevier, Amsterdam, https://doi.org/10.1016/j.bcp.2018.11.019.   
Soucy, K. G. et al. (2011), “HZE 56Fe-ion irradiation induces endothelial dysfunction in rat aorta: Role of xanthine oxidase”, Radiation Research, Vol. 176/4, Radiation Research Society, Bozeman, https://doi.org/10.1667/RR2598.1.
Soucy, K. G. et al. (2010), “Dietary inhibition of xanthine oxidase attenuates radiation-induced endothelial dysfunction in rat aorta”, Journal of Applied Physiology, Vol. 108/5, American Physiological Society, Rockville, https://doi.org/10.1152/japplphysiol.00946.2009.
Wang, Y., M. Boerma and D. Zhou. (2016), “Ionizing Radiation-Induced Endothelial Cell Senescence and Cardiovascular Diseases”, Radiation research, Vol. 186/2, Radiation Research Society, Bozeman, https://doi.org/10.1667/RR14445.1.  
Yan, T., et al. (2020), “Ionizing radiation induces BH4 deficiency by downregulating GTP-cyclohydrolase 1, a novel target for preventing and treating radiation enteritis”, Biochemical Pharmacology, Vol. 180, Elsevier, Amsterdam, https://doi.org/10.1016/J.BCP.2020.114102.
Zhang, R. et al. (2009), “Blockade of AT1 receptor partially restores vasoreactivity, NOS expression, and superoxide levels in cerebral and carotid arteries of hindlimb unweighting rats”, Journal of Applied Physiology, Vol. 106/1, American Physiological Society, Rockville, https://doi.org/10.1152/japplphysiol.01278.2007.